A KEGG ortholog group

Pathways:
ABC transporters (map02010)

Functional classification:
KEGG Orthology (KO) > Brite Hierarchies > Protein families: signaling and cellular processes > Transporters
Transporters > ABC transporters, eukaryotic type > ABCB (MDR/TAP) subfamily > ABCB-BAC subgroup

Name of this ortholog: ATP-binding cassette, subfamily B, multidrug efflux pump
KEGG ortholog K18887
Symbol: efrA, efrE

Genes in model organisms:
Bacillus subtilis subsp. subtilis 168: malQ
Mycobacterium tuberculosis H37Rv: Rv1273c

Cross-references:
COG: COG1132
TC: 3.A.1.135

References:
Lee EW et al. EfrAB, an ABC multidrug efflux pump in Enterococcus faecalis. Antimicrob Agents Chemother 47:3733-8 (2003) doi:10.1128/AAC.47.12.3733-3738.2003
